Pathway figure: Mevalonate pathway depicting inhibition of downstream intermediate molecules resulting from statin inhibition of mevalonate synthesis
Paper: Safety of statins. Debasish Maji, et al. Indian J Endocrinol Metab. 2013 Jul-Aug;17(4):636-646. PMC3743363, F1
Possible Homo sapiens genes, matched automatically to the figure's text: IGF1

Caption: Mevalonate pathway depicting inhibition of downstream intermediate molecules resulting from statin inhibition of mevalonate synthesis. Mevalonate is not only precursor of cholesterol synthesis but also host of other molecules downstream such isopentenylpyrophosphate, farnesylpyrophosphate, geranylgeranyl pyrophosphate, dolichols etc., Statins inhibit HMG-CoA reductase, which catalyzes conversion HMG-CoA to mevalonate. Inhibition of these intermediates leads depletion of various essential molecules cause adverse effects of statins. CoQ: Coenzyme Q; IGF-1: Insulin-like growth factor-1; LXR: Liver X-receptor
